Regulon: Crp regulon
Species: Bifidobacterium adolescentis ATCC 15703
Database: RegPrecise 3
Biological process: Tricarboxylic acid cycle; Energy metabolism
Regulator family: CRP
Regulator locus tag: BAD_1337
Regulog: Crp - Bifidobacteriaceae
Regulator type: Transcription factor
Size: 4 genes in 3 operons
Method: comparative genomics reconstruction; positions are relative to the first gene's start codon

Regulated operons:
Operon ldh
  Site: AGCTGTGACGAAAATCACTTTT at -4 (score 5.4)
  ldh (BAD_1117): L-lactate dehydrogenase (EC 1.1.1.27)
Operon adh
  Site: AAGTGTGTCCTAGGTCACAAAA at -109 (score 5.3)
  adh (BAD_0319): Alcohol dehydrogenase (EC 1.1.1.1); Acetaldehyde dehydrogenase (EC 1.2.1.10)
Operon pflB-pflA
  Site: GATTGTGATTTATGTCACTAAT at -126 (score 5.6)
  pflB (BAD_0992): Pyruvate formate-lyase (EC 2.3.1.54)
  pflA (BAD_0991): Pyruvate formate-lyase activating enzyme (EC 1.97.1.4)
